OptFlux repository model iAC560: *Pentose and Glucuronate Interconversions
Organism: Leishmania major strain Friedlin
3 reactions and 2 genes.

reaction | equation | compartment | EC | gene rule | PMID
RBK_Dg: D-ribulokinase | ATP + D Ribulose => ADP + H + D Ribulose 5 phosphate | glycosome | 2.7.1.47 | LmjF36.0060 | -
RBLKg: L-ribulokinase (L-ribulose) | ATP + L Ribulose => ADP + H + L Ribulose 5 phosphate | glycosome | 2.7.1.16 | LmjF36.0060 | -
XYLKg: xylulokinase | ATP + D Xylulose => ADP + H + D Xylulose 5 phosphate | glycosome | 2.7.1.17 | LmjF36.0260 | -

Genes: LmjF36.0060, LmjF36.0260